MIR134 (Homo sapiens): relations recorded in Comparative Toxicogenomics Database
Pathway Commons computed the links between genes from records about chemicals. Many just mean that two genes share a chemical or a treatment in the cited papers.

MIR134 changes the state of IL1B [PMID 34773593]; IL6 [PMID 34773593]; TNF [PMID 34773593].
MIR134 controls expression of BAX [PMID 34773593]; PCNA [PMID 34773593].
MIR134 has its expression controlled by KDM7A-DT [PMID 34773593]; KRAS [PMID 27510461].
MIR134 is affected by 17beta-estradiol [PMID 22950660]; N-methyl-4-phenylpyridinium [PMID 34773593]; Resveratrol [PMID 23557933]; benzo[a]pyrene [PMID 27901495]; bisphenol A [PMID 31601247]; cadmium dichloride [PMID 27510461, 35183672]; calcitriol [PMID 21592394]; crocidolite asbestos [PMID 32311379]; fulvestrant [PMID 31601247]; hydrogen peroxide [PMID 26339600]; manganese(II) chloride [PMID 28986288]; ochratoxin A [PMID 30559759]; potassium bromate [PMID 30559759]; progesterone [PMID 22950660]; sodium arsenite [PMID 24431212]; testosterone [PMID 21592394].